Phosphoenolpyruvate synthase (ppsA, PA1770); also called PEP synthase, Pyruvate, water dikinase

Organism: Pseudomonas aeruginosa PAO1
General function: Involved in catalytic activity
Specific function: Catalyzes the phosphorylation of pyruvate to phosphoenolpyruvate

Metabolites
Adenosine monophosphate; Adenosine triphosphate; Hydrogen ion; Inorganic phosphate; Phosphate; Phosphoenolpyruvic acid; Pyruvic acid; Water

Gene Ontology
Function: adenyl nucleotide binding; adenyl ribonucleotide binding; ATP binding; binding; catalytic activity; kinase activity; nucleoside binding; purine nucleoside binding; pyruvate, water dikinase activity; transferase activity; transferase activity, transferring phosphorus-containing groups
Process: alcohol metabolic process; cellular metabolic process; gluconeogenesis; glucose metabolic process; hexose metabolic process; metabolic process; monosaccharide metabolic process; phosphate metabolic process; phosphorus metabolic process; phosphorylation; small molecule metabolic process